O-Phospho-L-homoserine (cpd00809) in ModelSEED biochemistry

formula C4H8NO6P, charge -2, mass 198.0; SMILES [NH3+][C@@H](CCOP(=O)([O-])[O-])C(=O)[O-]; InChIKey FXDNYOANAXWZHG-VKHMYHEASA-L

Synonyms: (2S)-2-azaniumyl-4-(phosphonatooxy)butanoate; o-phosphohomoserine

KEGG C01102; MetaCyc O-PHOSPHO-L-HOMOSERINE; ChEBI 57590; BiGG phom

Formed in:
- ATP + L-Homoserine <=> ADP + H+ + O-Phospho-L-homoserine (rxn01300, EC 2.7.1.39)
- O-Phospho-L-homoserine [inside] <=> O-Phospho-L-homoserine [outside] (rxn33214)
Consumed in:
- H2O + O-Phospho-L-homoserine => Phosphate + L-Threonine (rxn01069, EC 4.2.3.1, 4.2.99.2)
- O-Phospho-L-homoserine + Selenocysteine <=> Phosphate + Selenocystathionine (rxn15500, EC 2.5.1.-, 2.5.1.48)
- L-Cysteine + O-Phospho-L-homoserine => Phosphate + L-Cystathionine (rxn19343, EC 2.5.1.-)
- L-Cysteine + O-Phospho-L-homoserine => Phosphate + Cystathionine (rxn33742, EC 2.5.1.-)
- H+ + O-Phospho-L-homoserine + Selenocysteine <=> Phosphate + Selenocystathionine (rxn35481)